1-(5-(2-fluorophenyl)-1-(pyridin-3-ylsulfonyl)-1H-pyrrol-3-yl)-N-methylmethanamine
Homo sapiens, Comparative Toxicogenomics Database, MeSH C552956

1-(5-(2-fluorophenyl)-1-(pyridin-3-ylsulfonyl)-1H-pyrrol-3-yl)-N-methylmethanamine affects the activity of polymorphism:
- CYP2J2 (PMID 39643151)
